Pathway: CTP biosynthesis via de novo pathway
Organism: Ruminiclostridium cellulolyticum (strain ATCC 35319 / DSM 5812 / JCM 6584 / H10) (Clostridium cellulolyticum)

Class: Pyrimidine metabolism

Sub-pathway: CTP from UDP
Step 2 of 2: CTP synthase, gene pyrG (Ccel_0291), UniProt B8I598, EC 6.3.4.2
  UTP + L-glutamine + ATP + H2O = CTP + L-glutamate + ADP + phosphate + 2 H(+) [RHEA:26426]
  L-glutamine + H2O = L-glutamate + NH4(+) [RHEA:15889]
  UTP + NH4(+) + ATP = CTP + ADP + phosphate + 2 H(+) [RHEA:16597]
  Regulation: Allosterically activated by GTP, when glutamine is the substrate; GTP has no effect on the reaction when ammonia is the substrate. The allosteric effector GTP functions by stabilizing the protein conformation that binds the tetrahedral intermediate(s) formed during glutamine hydrolysis. Inhibited by the product CTP, via allosteric rather than competitive inhibition.
  Evidence for the pathway: by sequence model
